Reaction: acetyl-CoA + beta-L-Rha-(1->6)-beta--DGlc-(1->6)-alpha-D-Glc-(1->4)-beta-D-GlcA-(1->2)-6-O-Ac-alpha-D-Man-(1->3)-beta-D-Glc-(1->4)-alpha-D-Glc-PP-Und = beta-L-Rha-(1->6)-beta-D-Glc-(1->6)-alpha-D-Glc-(1->4)-beta-GlcA-(1->2)-6-O-Ac-alpha-D-Man-(1->3)-beta-D-Glc-(1->4)-6-O-Ac-alpha-D-Glc-PP-Und + CoA
Mass and charge balanced.

The same reaction in each source database:
- MetaCyc: beta-L-Rha-(1->6)-beta--DGlc-(1->6)-alpha-D-Glc-(1->4)-beta-D-GlcA-(1->2)-6-O-Ac-alpha-D-Man-(1->3)-beta-D-Glc-(1->4)-alpha-D-Glc-PP-Und + acetyl-CoA => beta-L-Rha-(1->6)-beta-D-Glc-(1->6)-alpha-D-Glc-(1->4)-beta-GlcA-(1->2)-6-O-Ac-alpha-D-Man-(1->3)-beta-D-Glc-(1->4)-6-O-Ac-alpha-D-Glc-PP-Und + coenzyme A
- ModelSEED: Acetyl-CoA + L-Rha-beta-(1,6)-Glc-beta-(1,6)-Glc-alpha-(1,4)-GlcA-beta-(1,2)-NAc-D-Man-alpha-(1,3)-D-Glc-beta-(1,4)-Glc-alpha-1-diphosphoundecaprenol = CoA + L-Rha-beta-(1,6)-Glc-beta-(1,6)-Glc-alpha-(1,4)-GlcA-beta-(1,2)-NAc-D-Man-alpha-(1,3)-D-Glc-beta-(1,4)-Nac-Glc-alpha-1-diphosphoundecaprenol

Names: RXN-11809.c

Source identifiers: MetaCyc RXN-11809, ModelSEED rxn22160
MetaNetX MNXR117171
